Pathway figure: Schematic for the junctional regulation of vascular-endothelial (VE-)cadherin by delta-like ligand 4 (Dll4)-Notch signaling
Paper: Activation of Notch signaling by soluble Dll4 decreases vascular permeability via a cAMP/PKA-dependent pathway. Rachel Boardman, et al. Am J Physiol Heart Circ Physiol. 2019 May 1;316(5):H1065-H1075. PMC6580391, Fig. 6
Candidate Homo sapiens genes, from OCR of the figure and alias matching: NOTCH2, NOTCH4, NOTCH1, NOTCH3, TTN, DLL4, PRKACG, PRKAR1A, PRKAR2A, PRKAR2B, PRKACA, PRKACB, PRKAR1B, PTPRF, CDH5, TRIO, RHOG, RAC1, RAC2, RAC3

Caption: Schematic for the junctional regulation of vascular-endothelial (VE-)cadherin by delta-like ligand 4 (Dll4)-Notch signaling. The endothelial cells, covered by a layer of glycocalyx, form an intercellular cleft where two endothelial cells meet. The cleft contains adherens junctions and tight junctions (not shown). The adherens junctions consist of VE-cadherin bound to multiple signaling molecules (not shown). Upon activation of Notch by Dll4, cAMP is generated, either directly or indirectly, which results in strengthening of the VE-cadherin junctions. Recent work by Polacheck et al. has shown that the transmembrane domain of Notch can bind to the Lar-Trio-Rac1 complex, which is known to be activated by phosphorylation by PKA.
